Research Advances in Multi-Omics on the Traditional Chinese Herb Dendrobium officinale
Research Advances in Multi-Omics on the Traditional Chinese Herb Dendrobium officinale. Yue Wang, et al. Front Plant Sci. 2021;12:808228. PMC8787213, F3

The biosynthetic pathway for phenols in Dendrobium officinale. The biosynthesis for main phenols includes anthocyanidins, isoflavonoids, flavones, flavonols and bibenzyls from phenylalanine. 4CL, 4-coumarate-CoA ligase; ANR, anthocyanidin reductase; ANS, anthocyanidin synthase; AT, acyltransferase; BBS, bibenzyl synthase; C3′H, 5-O-(4-coumaroyl)-D-quinate 3′-monooxygenase; C4H, cinnamate 4-hydroxylase; CCoAOMT, caffeoyl-CoA O-methyltransferase; CHI, chalcone isomerase; CHS, chalcone synthase; CYP450, cytochrome P450-dependent monooxygenase; DFR, dihydroflavonol-4-reductase; F3′5′H, flavonoid 3′,5′-hydroxylase; F3′H, flavonoid 3′-monooxygenase; F3H, flavonoid 3-hydroxylase; FLS, flavonol synthase; GT, glycosyltransferase; HCT, quinate O-hydroxycinnamoyltransferase; HI4OMT, hydroxy-isoflavanone-4- O-methyltransferases; HIDH, tri-hydroxy-isoflavanone dehydratase; LAR, leucoanthocyanidin dioxygenase; MT, methyltransferase; PAL, phenylalanine ammonia lyase.
